Organism: Escherichia coli
Category: Metabolite Pathway / Metabolic

Steps:
1. Transport: Allantoin [Periplasmic Space] => Allantoin [Cytosol]; transporter: Outer membrane protein N (ompN)
2. Allantoin => (S)-(+)-allantoin
3. Transport: (S)-(+)-allantoin [Extracellular Space] => (S)-(+)-allantoin [Periplasmic Space]; transporter: Outer membrane protein N (ompN)
4. Transport: (S)-(+)-allantoin [Periplasmic Space] => (S)-(+)-allantoin [Cytosol]; transporter: Putative allantoin permease (allW)
5. (S)-(+)-allantoin + Water => Hydrogen Ion + Allantoic acid; catalyst: Allantoinase (allB); EC 3.5.2.5; in Cytosol
6. 2 Hydrogen Ion + Allantoic acid + Water => S-ureidoglycine + Carbon dioxide + Ammonium; catalyst: Allantoate amidohydrolase (allC); EC 3.5.3.-; in Cytosol
7. S-ureidoglycine + Water => (S)-Ureidoglycolic acid + Ammonium; catalyst: conserved protein (allE); EC 3.5.3.26; in Cytosol
8. (S)-Ureidoglycolic acid => Glyoxylic acid + Urea; catalyst: Ureidoglycolate hydrolase (allA); EC 4.3.2.3
9. Transport: Glyoxylic acid [Periplasmic Space] => Glyoxylic acid [Cytosol]
10. Glyoxylic acid + Water + Acetyl-CoA => Coenzyme A + L-Malic acid + Hydrogen Ion; catalyst: Malate synthase G (glcB); EC 2.3.3.9
11. 2 Glyoxylic acid + Hydrogen Ion => Tartronate semialdehyde + Carbon dioxide; catalyst: glyoxylate carboligase (gcl); EC 4.1.1.47
12. Tartronate semialdehyde + Hydrogen Ion + NADH => NAD + Glyceric acid; catalyst: tartronate semialdehyde reductase 2 (glxR); EC 1.1.1.60; in Cytosol
13. Adenosine triphosphate + Glyceric acid => Adenosine diphosphate + Hydrogen Ion + 3-Phosphoglyceric acid; catalyst: Glycerate kinase 2 (garK); in Cytosol
14. Transport: Hydrogen Ion [Periplasmic Space] + Glycolic acid [Periplasmic Space] => Glycolic acid [Cytosol] + Hydrogen Ion [Cytosol]; transporter: Glycolate permease glcA (glcA)
15. Transport: Glycolic acid [Periplasmic Space] => Glycolic acid [Cytosol]; transporter: acetate / glycolate transporter (actP)
16. 2 Glycolic acid + 2 an oxidized electron-transfer flavoprotein => 2 Glyoxylic acid + 2 Reduced acceptor; catalyst: glycolate oxidase (glcD, glcF, glcE)

Linked pathways:
Serine Biosynthesis and Metabolism (SMP0000829) via 3-Phosphoglyceric acid; Glycolysis and Pyruvate Dehydrogenase (SMP0000807) via 3-Phosphoglyceric acid; TCA Cycle (SMP0000802) via L-Malic acid; Cysteine Biosynthesis (SMP0000821) via 3-Phosphoglyceric acid

Proteins:
Malate synthase G (glcB, P37330); conserved protein (allE, P75713); Glycolate oxidase subunit glcE (glcE, P52073); Glycolate oxidase subunit glcD (glcD, P0AEP9); Glyoxylate carboligase (gcl, P0AEP7); Outer membrane protein N (ompN, P77747); Putative allantoin permease (allW, P75712); Glycolate permease glcA (glcA, Q46839); Cation/acetate symporter ActP (actP, B1XCV3); Glycolate oxidase iron-sulfur subunit (glcF, P52074); 2-hydroxy-3-oxopropionate reductase_ (glxR, P77161); Glycerate kinase 2 (garK, P23524); Allantoate amidohydrolase (allC, P77425); Ureidoglycolate hydrolase (allA, P77731); Allantoinase (allB, P77671)

Metabolites:
(S)-(+)-allantoin; (S)-Ureidoglycolic acid; 3-Phosphoglyceric acid; Acetyl-CoA; Adenosine diphosphate; Adenosine triphosphate; Allantoic acid; Allantoin; Ammonium; Carbon dioxide; Coenzyme A; Glyceric acid; Glycolic acid; Glyoxylic acid; Hydrogen Ion; L-Malic acid; NAD; NADH; Reduced acceptor; S-ureidoglycine; Tartronate semialdehyde; Urea; Water; an oxidized electron-transfer flavoprotein

Description:
Glycolic acid is introduced into the cytoplasm through either a glycolate / lactate:H+ symporter or a acetate / glycolate transporter. Once inside, glycolic acid reacts with an oxidized electron-transfer flavoprotein through a glycolate oxidase resulting in a reduced acceptor and glyoxylic acid. Glyoxylic acid can also be obtained from the introduction of glyoxylic acid. It can also be obtained from the metabolism of (S)-allantoin. S-allantoin is introduced into the cytoplasm through a purine and pyrimidine transporter(allantoin specific). Once inside, the compound reacts with water through a allantoinase resulting in hydrogen ion and allantoic acid. Allantoic acid then reacts with water and hydrogen ion through a allantoate amidohydrolase resulting in a carbon dioxide, ammonium and S-ureidoglycine. The latter compound reacts with water through a S-ureidoglycine aminohydrolase resulting in ammonium and S-ureidoglycolic acid which in turn reacts with a Ureidoglycolate lyase resulting in urea and glyoxylic acid. Glyoxylic acid can either be metabolized into L-malic acid by a reaction with acetyl-CoA and Water through a malate synthase G which also releases hydrogen ion and Coenzyme A. L-malic acid is then incorporated into the TCA cycle. Glyoxylic acid can also be metabolized by glyoxylate carboligase, releasing a carbon dioxide and tartronate semialdehyde. The latter compound is then reduced by an NADH driven tartronate semialdehyde reductase 2 resulting in glyceric acid. Glyceric acid is phosphorylated by a glycerate kinase 2 resulting in a 3-phosphoglyceric acid. This compound is then integrated into various other pathways: cysteine biosynthesis, serine biosynthesis and glycolysis and pyruvate dehydrogenase.

References:
PMID 19935661, PMID 9278503, PMID 16738553, PMID 11283302, PMID 7925370, PMID 8440684, PMID 10601204, PMID 1705543

Pathway: Glycolate and Glyoxylate Degradation (SMP0000847, PW000827)